Class: enzyme

Ligands:
- MP-A08 (inhibitor, inhibition; pKi 5.2; human; PMID 25788259)
- PF-543 (inhibitor, inhibition; pIC50 6.4; human; PMID 28231433)
- ROMe (inhibitor, inhibition, selective; pKi 4.8; human; PMID 21620961)
- ROMe (inhibitor, inhibition, selective; pIC50 4.6; human; PMID 21620961)
- SKI II (inhibitor, inhibition; pKi 5.1; human; PMID 22970244)
- SLC4101431 (inhibitor, inhibition, selective; pKi 7.1; human; PMID 28406646)
- SLM6071469 (inhibitor, inhibition, selective; pKi 7.1; human; PMID 31895563)
- compound 27d [PMID: 28231433] (inhibitor, inhibition, selective; pIC50 6.8; human; PMID 28231433)
- compound 49 [PMID: 30889352] (inhibitor, inhibition; pIC50 7.8; human; PMID 30889352)
- compound 55 [PMID: 30889352] (inhibitor, inhibition, selective; pIC50 7.4; human; PMID 30889352)
- compound 59 [PMID: 30889352] (inhibitor, inhibition, selective; pIC50 7.8; human; PMID 30889352)
- compound 60 [PMID: 30889352] (inhibitor, inhibition, selective; pIC50 7.5; human; PMID 30889352)
- opaganib (inhibitor, inhibition, selective; pKi 5.0; human; PMID 20061445)

Target: sphingosine kinase 2
Family: Sphingosine kinase
Genes: human SPHK2; mouse Sphk2; rat Sphk2